MAP3K19 (Homo sapiens): relations recorded in Comparative Toxicogenomics Database
Pathway Commons computed the links between genes from records about chemicals. Many just mean that two genes share a chemical or a treatment in the cited papers.

MAP3K19 is affected by CGP 52608 [PMID 28238834]; amphotericin B [PMID 28534445]; aristolochic acid A [PMID 33212167]; benzo[a]pyrene [PMID 27901495]; bisphenol A [PMID 31601247]; valproic acid [PMID 29154799].
MAP3K19 is in a complex with RORA.